A KEGG ortholog group

[Functional classification]
  KEGG Orthology (KO) > Not Included in Pathway or Brite > Unclassified: metabolism > Enzymes with EC numbers
  Enzymes > 1. Oxidoreductases > 1.11  Acting on a peroxide as acceptor > 1.11.1  Peroxidases > 1.11.1.28  lipoyl-dependent peroxiredoxin

The ortholog described above: lipoyl-dependent peroxiredoxin subunit C
KEGG ortholog K24126
Symbol: ahpC
EC: 1.11.1.28

[Genes in model organisms]
  Mycobacterium tuberculosis H37Rv: ahpC

[Cross-references]
  COG: COG0450

[References]
  Koshkin A et al. Intermolecular interactions in the AhpC/AhpD antioxidant defense system of Mycobacterium tuberculosis. Arch Biochem Biophys 427:41-7 (2004) doi:10.1016/j.abb.2004.04.017
